Type: protein
Organism: Homo sapiens

Curated causal relations that act on it:
- MORC2 (ATPase MORC2) up-regulates the activity of [this protein] by binding.
  Evidence (PMID 31616951; Homo sapiens, HEK-293 cell; done): MORC2 directly interacts with PARP1. MORC2 mediates the interaction between PARP1 and [this protein] and thereby promotes [this protein]-mediated PARP1 acetylation at K949, which blocks CHFR-mediated ubiquitination and degradation of PARP1.

Regulated entity: NAT10
Identifier: Q9H0A0
Protein name: RNA cytidine acetyltransferase